MNXR163934: reaction in the MetaNetX namespace

Reaction: a 71-hydroxybacteriochlorophyllide d (MNXM1096736) + 5'-deoxyadenosine (MNXM1103313) + H(+) (MNXM1) + L-methionine (MNXM738804) = a bacteriochlorophyllide d (MNXM1096769) + S-adenosyl-L-methionine (MNXM1363767) + H2O (WATER)
Mass and charge balanced.
Compounds:
- a 71-hydroxybacteriochlorophyllide d (MNXM1096736; metacycM:7-hydroxy-bacteriochlorophyllide-d), C33H29MgN4O5*3, charge -2, SMILES [*]CC1=C2C(=O)[CH-]C3=C2N2C1=CC1=N4C(=CC5=C(C(C)O)C(C)=C6C=C7[C@@H](C)[C@H](CCC(=O)[O-])C3=N7~[Mg]2~4N65)C(CO)=C1CC([*])[*]
- 5'-deoxyadenosine (MNXM1103313; chebi:17319), C10H13N5O3, charge 0, SMILES C[C@H]1O[C@@H](N2C=NC3=C2N=CN=C3N)[C@H](O)[C@@H]1O
- H(+) (MNXM1; mnx:PROTON), H, charge 1, SMILES [H+]
- L-methionine (MNXM738804; chebi:57844), C5H11NO2S, charge 0, SMILES CSCC[C@H]([NH3+])C(=O)[O-]
- a bacteriochlorophyllide d (MNXM1096769; metacycM:Bacteriochlorophyllide-d), C33H29MgN4O4*3, charge -2, SMILES [*]CC1=C2C(=O)[CH-]C3=C2N2C1=CC1=N4C(=CC5=C(C(C)O)C(C)=C6C=C7[C@@H](C)[C@H](CCC(=O)[O-])C3=N7~[Mg]2~4N65)C(C)=C1CC([*])[*]
- S-adenosyl-L-methionine (MNXM1363767; chebi:59789), C15H23N6O5S, charge 1, SMILES C[S+](CC[C@H]([NH3+])C(=O)[O-])C[C@H]1O[C@@H](N2C=NC3=C2N=CN=C3N)[C@H](O)[C@@H]1O
- H2O (WATER; mnx:WATER), H2O, charge 0, SMILES [H]O[H]

The same reaction in each source database:
- MetaCyc RXN-18423: S-adenosyl-L-methionine + a bacteriochlorophyllide d + H2O => a 71-hydroxybacteriochlorophyllide d + 5'-deoxyadenosine + L-methionine + H+
